Metallo-dependent hydrolases superfamily, TatD-type hydrolase
Organism: Homo sapiens
Source: UniProt family, family

Members (3):
1. TATDN1, TATDN2, TATDN3